5-[[(4,7-Dihydroxy-2-oxo-2H-1-benzopyran-3-yl)amino]carbonyl]-4-methyl-1H-pyrrole-3-carboxylate (cpd31247) in ModelSEED biochemistry

formula C16H10N2O7, charge -2, mass 344.0645; SMILES Cc1c(C(=O)[O-])c[nH]c1C(=O)Nc1c([O-])c2ccc(O)cc2oc1=O; InChIKey APLLJBJPUGBNAO-UHFFFAOYSA-L

KEGG C20637

Formed in:
- ATP + 3-Amino-4,7-dihydroxycoumarin + 3-Methylpyrrole-2,4-dicarboxylic acid <=> PPi + AMP + 5-[[(4,7-Dihydroxy-2-oxo-2H-1-benzopyran-3-yl)amino]carbonyl]-4-methyl-1H-pyrrole-3-carboxylate (rxn39770)
Consumed in:
- ATP + 2 S-Adenosyl-L-methionine + 3-Amino-4,7-dihydroxycoumarin + 5-[[(4,7-Dihydroxy-2-oxo-2H-1-benzopyran-3-yl)amino]carbonyl]-4-methyl-1H-pyrrole-3-carboxylate => PPi + AMP + 2 S-Adenosyl-homocysteine + 2 H+ + Coumermic acid (rxn39771)